Glycosylphosphatidylinositol-anchor biosynthesis in Leishmania donovani

Class: Glycolipid biosynthesis

Member: Galactofuranosyl glycosyltransferase, gene LPG1, UniProt Q05889, EC 2.4.1.-
  Location: Endoplasmic reticulum membrane; Single-pass type II membrane protein
  Function: Glycosyltransferase that may be responsible for the addition of galactofuranosyl residues to the nascent lipophosphoglycan (LPG) chain. It could alternatively be involved in the synthesis of the galactofuranosyl donor.
